Candidate Homo sapiens genes, from OCR of the figure and alias matching: AXIN1, WNT1, WNT2, APC, FZD8, GSK3A, CTNNB1, WNT7A, WNT7B, AXIN2, WNT8B, WNT16, WNT4, WNT8A, FZD4, WNT3, FZD7, WNT5B, DVL2, DVL3, WNT5A, DVL1, WNT11, WNT2B, CDH1, FZD10, FZD6, FZD1, GSK3B, WNT3A, FZD9, RXFP2, FZD2, WNT10B, WNT10A, FZD3, WNT9B, WNT6, WNT9A, FZD5

Caption: The canonical Wnt signaling pathway
Paper: The role of Snail1 transcription factor in colorectal cancer progression and metastasis. Marlena Brzozowa, et al. Contemp Oncol (Pozn). 2015;19(4):265-270. PMC4631295, Fig. 2
Pathway figure: Canonical Wnt signaling pathway
